Pathway figure: Flow diagram illustrating two pathways for bile acid synthesis
Paper: Increasing dietary cholesterol induces different regulation of classic and alternative bile acid synthesis. Guorong Xu, et al. J Clin Invest. 1999 Jan 1;103(1):89-95. PMC407860, F1

Caption: Flow diagram illustrating two pathways for bile acid synthesis. Cholesterol serves as the sole substrate and is converted to cholic acid via both classic and alternative pathways. Microsomal cholesterol 7α-hydroxylase is the initial and rate-controlling enzyme for the classic pathway, whereas mitochondrial sterol 27-hydroxylase initiates the alternative pathway and might be rate limiting. The product, 27-hydroxycholesterol, is then 7α-hydroxylated by microsomal oxysterol 7α-hydroxylase (27-hydroxycholesterol–7α-hydroxylase), which is different from microsomal cholesterol 7α-hydroxylase.
